YHR020W (SGD:S000001062)
GO-CAM causal activity model. Organism: Saccharomyces cerevisiae S288C.

Annotated activities:
- YHR020W has no recorded biological process [no data found: GO_REF:0000015]
- YHR020W has proline-tRNA ligase activity [direct assay: PMID 16864571]
- YHR020W has zinc ion binding [automatically integrated combinatorial: PMID 30358795]
Other statements:
- YHR020W has no recorded location [no data found: GO_REF:0000015]